A compound

Properties
  Formula: C3H4Cl2O2
  Exact mass: 141.9588
  Mol weight: 142.97

Classification
  Pesticides > Pesticides > Herbicides > Others

The compound described above: Dalapon
KEGG compound C18600
Also called: 2,2-DPA; 2,2-Dichloropropanoic acid

Cross-references
  CAS: 75-99-0
  PubChem: 124489274
  ChEBI: 81859
